TUBGCP3
Organism: Homo sapiens
Identifier: Q96CW5
Protein name: Gamma-tubulin complex component 3

Regulation collected from pathway and interaction resources:
1. ESR1 (Estrogen receptor) regulates transcription of TUBGCP3 [HTRIdb; PMID 18414489]
2. Binding partners, no direction known: TUBG1 [HINT, HPRD, SPIKE; PMID 26496610, 27015882, 29568061, 31862189, 33355144, 35078983, 35271311, 38305685, 38609661, 9566969, 16189514]; TUBG2 [HINT, HPRD, SPIKE; PMID 27015882, 33961781, 9566969, 16189514]; TUBGCP2 [BioGRID, HINT; PMID 23886939, 26496610, 31862189, 33355144, 35078983, 38305685, 38609661]

Intercellular roles and location: intracellular